SLC30A5 (solute carrier family 30 (zinc transporter), member 5)
Signalling relations curated in SPIKE. Organism: Homo sapiens.

- Upstream: MYC activates (+) SLC30A5 by transcription regulation. MYC putative target genes [Zeller 2006, PMID 17093053]